# FOXD3 (forkhead box D3)

Organism: Homo sapiens
Source: TRRUST v2
Content: regulatory links found by sentence-based text mining and checked by hand

Activated targets (4):
- CYFIP2 (cytoplasmic FMR1 interacting protein 2): PMID 23058321
- NDRG1 (N-myc downstream regulated 1): PMID 24269992
- RARB (retinoic acid receptor beta): PMID 23058321
- SPP1 (secreted phosphoprotein 1): PMID 11891324

Repressed targets (1):
- MITF (melanocyte inducing transcription factor): PMID 21519923

Targets, direction not stated (3):
- CAPN6 (calpain 6): PMID 21255642
- RND3 (Rho family GTPase 3): PMID 21478267
- ZNF175 (zinc finger protein 175): PMID 19034670
